Organism: Homo sapiens

Components:
1. MCM3AP (Germinal-center associated nuclear protein, UniProt O60318)
2. CETN2 (Centrin-2, UniProt P41208)
3. SEM1 (26S proteasome complex subunit SEM1, UniProt P60896)
4. PCID2 (PCI domain-containing protein 2, UniProt Q5JVF3)
5. ENY2 (Transcription and mRNA export factor ENY2, UniProt Q9NPA8)

PDB structures: 4DHX, 3T5X
Evidence: biological system reconstruction evidence based on inference from background scientific knowledge used in manual assertion (ECO:0005547)
References: PMID 22307388, PMID 3378895

Complex: TREX-2 transcription-export complex, CETN2 variant
Complex Portal accession: CPX-2477

Required for mRNA nuclear export, linking transcription to nuclear export by chaperoning mature messenger ribonuclear particles from the nuclear interior to the nuclear pore complex (CPX-873)..

Gene Ontology: transcription export complex 2 (GO:0070390); mRNA export from nucleus (GO:0006406); positive regulation of transcription by RNA polymerase II (GO:0045944)